Organism: Syntrophotalea carbinolica (strain DSM 2380 / NBRC 103641 / GraBd1) (Pelobacter carbinolicus)

Sub-pathway: ADP-L-glycero-beta-D-manno-heptose from D-glycero-beta-D-manno-heptose 7-phosphate
Step 1 of 4: Bifunctional protein HldE, gene hldE (Pcar_1282), UniProt Q3A526, EC 2.7.1.167, 2.7.7.70
  D-glycero-beta-D-manno-heptose 7-phosphate + ATP = D-glycero-beta-D-manno-heptose 1,7-bisphosphate + ADP + H(+) [RHEA:27473]
  D-glycero-beta-D-manno-heptose 1-phosphate + ATP + H(+) = ADP-D-glycero-beta-D-manno-heptose + diphosphate [RHEA:27465]
  Function: Catalyzes the phosphorylation of D-glycero-D-manno-heptose 7-phosphate at the C-1 position to selectively form D-glycero-beta-D-manno-heptose-1,7-bisphosphate.
  Function: Catalyzes the ADP transfer from ATP to D-glycero-beta-D-manno-heptose 1-phosphate, yielding ADP-D-glycero-beta-D-manno-heptose.
  Evidence for the pathway: by sequence model
Step 3 of 4: Bifunctional protein HldE, gene hldE (Pcar_1282), UniProt Q3A526, EC 2.7.1.167, 2.7.7.70
  D-glycero-beta-D-manno-heptose 7-phosphate + ATP = D-glycero-beta-D-manno-heptose 1,7-bisphosphate + ADP + H(+) [RHEA:27473]
  D-glycero-beta-D-manno-heptose 1-phosphate + ATP + H(+) = ADP-D-glycero-beta-D-manno-heptose + diphosphate [RHEA:27465]
  Function: Catalyzes the phosphorylation of D-glycero-D-manno-heptose 7-phosphate at the C-1 position to selectively form D-glycero-beta-D-manno-heptose-1,7-bisphosphate.
  Function: Catalyzes the ADP transfer from ATP to D-glycero-beta-D-manno-heptose 1-phosphate, yielding ADP-D-glycero-beta-D-manno-heptose.
  Evidence for the pathway: by sequence model
Step 4 of 4: ADP-L-glycero-D-manno-heptose-6-epimerase, gene hldD (Pcar_0024), UniProt Q3A8K5, EC 5.1.3.20
  ADP-D-glycero-beta-D-manno-heptose = ADP-L-glycero-beta-D-manno-heptose [RHEA:17577]
  Cofactors: NADP(+)
  Function: Catalyzes the interconversion between ADP-D-glycero-beta-D-manno-heptose and ADP-L-glycero-beta-D-manno-heptose via an epimerization at carbon 6 of the heptose.
  Evidence for the pathway: by sequence model

Pathway: ADP-L-glycero-beta-D-manno-heptose biosynthesis (nucleotide-sugar biosynthesis) in Syntrophotalea carbinolica (strain DSM 2380 / NBRC 103641 / GraBd1) (Pelobacter carbinolicus).
